Pathway figure: Regulation of survival pathways by mutant B-RAF
Paper: The Role of B-RAF Mutations in Melanoma and the Induction of EMT via Dysregulation of the NF-κB/Snail/RKIP/PTEN Circuit. Kimberly Lin, et al. Genes Cancer. 2010 May;1(5):409-420. PMC2933925, Figure 3

Caption: Regulation of survival pathways by mutant B-RAF. (A) Mutant B-RAF activation of the mitogen-activated protein kinase (MAPK) pathway. B-RAF mutants, with elevated kinase activity, interact with the microenvironment to hyperactively phosphorylate MAP, which results in the phosphorylation downstream of the kinase MEK and the translocation of ERK into the nucleus. B-RAF mutants with lowered kinase activity regulate the MAPK pathway indirectly through C-RAF. Translocation of ERK to the nucleus via B-RAF/C-RAF signaling results in the expression of metalloproteinases and EMT. (B) Mutant B-RAF activation of the NF-κB pathway. The constitutively active mutant B-RAF activates the NF-κB pathway via IKKβ activation. Activation of NF-κB results in EMT via up-regulation of the metastasis inducer, Snail, as well as other metastatic gene products. NF-κB is inhibited directly through the metastasis suppressor, RKIP. RKIP also indirectly inhibits NF-κB through inhibition of B-RAF activity. (C) Up-regulation of mutant B-RAF via PTEN deletion, PI3K signaling, and AKT overexpression. RAS signaling results in PI3K activation and AKT expression. Normally, PI3K-induced expression of AKT is antagonized by PTEN. However, deletion of PTEN as well as signals from the microenvironment can result in uncontrolled AKT production. Higher levels of AKT expression inhibit mutant B-RAF signaling levels. Inhibition of B-RAF signaling by AKT counterintuitively promotes EMT. When mutant B-RAF signaling is extremely high, cellular defense mechanisms will induce the cells into senescence. AKT inhibition of B-RAF lowers B-RAF signaling to levels high enough to promote EMT and low enough to evade senescence.
